eicosanoyl-CoA + taurine = N-eicosanoyl-taurine + CoA + H(+)
Rhea reaction RHEA:50116

Participants:
- eicosanoyl-CoA [icosanoyl-CoA(4−)]: CHEBI:57380; formula C41H70N7O17P3S, charge -4; SMILES CCCCCCCCCCCCCCCCCCCC(=O)SCCNC(=O)CCNC(=O)[C@H](O)C(C)(C)COP(=O)([O-])OP(=O)([O-])OC[C@H]1O[C@@H](n2cnc3c(N)ncnc32)[C@H](O)[C@@H]1OP(=O)([O-])[O-]
- taurine [taurine zwitterion]: CHEBI:507393; formula C2H7NO3S, charge 0; SMILES [NH3+]CCS(=O)(=O)[O-]
- N-eicosanoyl-taurine [N-icosanoyltaurine(1−)]: CHEBI:132048; formula C22H44NO4S, charge -1; SMILES CCCCCCCCCCCCCCCCCCCC(=O)NCCS(=O)(=O)[O-]
- CoA [coenzyme A(4−)]: CHEBI:57287; formula C21H32N7O16P3S, charge -4; SMILES CC(C)(COP(=O)([O-])OP(=O)([O-])OC[C@H]1O[C@@H](n2cnc3c(N)ncnc32)[C@H](O)[C@@H]1OP(=O)([O-])[O-])[C@@H](O)C(=O)NCCC(=O)NCCS
- H(+) [hydron]: CHEBI:15378; formula H, charge 1; SMILES [H+]
Reaction SMILES (left to right): CCCCCCCCCCCCCCCCCCCC(=O)SCCNC(=O)CCNC(=O)[C@H](O)C(C)(C)COP(=O)([O-])OP(=O)([O-])OC[C@H]1O[C@@H](N2C=NC3=C2N=CN=C3N)[C@H](O)[C@@H]1OP(=O)([O-])[O-].[NH3+]CCS(=O)(=O)[O-]>>CCCCCCCCCCCCCCCCCCCC(=O)NCCS(=O)(=O)[O-].CC(C)(COP(=O)([O-])OP(=O)([O-])OC[C@H]1O[C@@H](N2C=NC3=C2N=CN=C3N)[C@H](O)[C@@H]1OP(=O)([O-])[O-])[C@@H](O)C(=O)NCCC(=O)NCCS.[H+]
Status: approved, chemically balanced.
Specific form of: a fatty acyl-CoA + taurine = an N-fatty acyl-taurine + CoA + H(+) (RHEA:50092)

Enzymes curated in Swiss-Prot (1 proteins, 1 organisms):
- Mus musculus (Mouse): Acnat1, Acyl-coenzyme A amino acid N-acyltransferase 1 (A2AKK5; experimental; PMID:17116739)

Literature: PMID:17116739
